Organism: Homo sapiens
Source: CORUM
Purification: affinity chromatography technology
Reference: PMID 9885572

Subunits (8):
- ARID4B (AT-rich interaction domain 4B): AT-rich interactive domain-containing protein 4B
- HDAC1 (histone deacetylase 1): Histone deacetylase 1
- HDAC2 (histone deacetylase 2): Histone deacetylase 2
- RBBP4 (RB binding protein 4, chromatin remodeling factor): Histone-binding protein RBBP4
- RBBP7 (RB binding protein 7, chromatin remodeling factor): Histone-binding protein RBBP7
- SAP130 (Sin3A associated protein 130): Histone deacetylase complex subunit SAP130
- SAP30 (Sin3A associated protein 30): Histone deacetylase complex subunit SAP30
- SIN3A (SIN3 transcription regulator family member A): Paired amphipathic helix protein Sin3a

Complex: SAP complex (Sin3-associated protein complex)
In PMID:12724404, SAP45 has been identified as an additional member of the complex.
Functions: nucleus; DNA topological change; protein deacetylation; negative regulation of DNA-templated transcription; chromosome organization
